Pathway figure: This schematic diagram illustrates the core amino acid metabolic networks and regulatory pathways implicated in the development and progression of MASLD/MASH
Paper: Amino Acid Metabolism in Chronic Liver Disease: from Pathogenic Driver to Therapeutic Target. Yingchen Huang, et al. Int J Biol Sci. 2026;22(7). PMC13086007, F2
Automatic matches of the figure's words to Homo sapiens gene names (unchecked): AHR, MAPK9, FASN, MTOR, GNMT, SAMTOR, GLS2

Caption: This schematic diagram illustrates the core amino acid metabolic networks and regulatory pathways implicated in the development and progression of MASLD/MASH. Key amino acids (BCAAs, leucine, glycine, glutamine, glutamate, methionine) modulate hepatic lipid metabolism, oxidative stress, and energy homeostasis through multiple mechanisms: BCAAs can generate acetyl-CoA via β-oxidation or regulate fatty acid synthesis (mediated by FASN) and catabolism through pathways such as mTOR, PPAR-RXR, and MAPK9; glycine deficiency exacerbates oxidative stress by impairing glutathione (GSH) synthesis, while its metabolite SAMe regulates lipogenesis via the SAMTOR-mTOR-SREBP axis; glutamine metabolism exhibits distinct zonation within the hepatic lobule—mitochondrial GLS2 in the periportal region (ZONE1) hydrolyzes glutamine into glutamate and ammonia (supporting the TCA Cycle, energy production, and gluconeogenesis), whereas GS (regulated by the Wnt/β-catenin signaling pathway) in the perivenous region (ZONE3) synthesizes glutamine from residual ammonia to maintain systemic nitrogen balance. Additionally, gut microbiota (e.g., Prevotella copri, Bacteroides vulgatus) can synthesize BCAAs to indirectly influence host hepatic metabolism. Collectively, key enzymes (ACC, GNMT) and biological processes (pexophagy, fatty acid synthesis) constitute a core regulatory network through which amino acid metabolic dysregulation drives fatty liver progression
